# protein phosphatase 1 regulatory subunit 14D
KEGG ortholog K17557
Symbol: PPP1R14D, GBPI

[Functional classification]
- KEGG Orthology (KO) > Brite Hierarchies > Protein families: metabolism > Protein phosphatases and associated proteins
- Protein phosphatases and associated proteins > Protein serine/threonine phosphatases > Phosphoprotein phosphatases (PPPs) > Protein phosphatase-1 > PP1-interacting proteins (PIPs)

[Genes in model organisms]
- Homo sapiens (human): PPP1R14D
- Mus musculus (house mouse): Ppp1r14d
- Rattus norvegicus (rat): Ppp1r14d

[Cross-references]
- GO: 0004864

[References]
- Liu QR et al. GBPI, a novel gastrointestinal- and brain-specific PP1-inhibitory protein, is activated by PKC and inactivated by PKA. Biochem J 377:171-81 (2004) PMID:12974676
